Pathway figure: Representative schematic of the putative regulatory pathway that controls sporulation initiation in C
Paper: Initiation of Sporulation in Clostridium difficile: a Twist on the Classic Model. Adrianne N. Edwards, et al. FEMS Microbiol Lett. ;358(2):110-118. PMC4189817, F2

Caption: Representative schematic of the putative regulatory pathway that controls sporulation initiation in C. difficile. Solid lines represent direct transcriptional control while dashed lines indicate post-translational modifications (phosphorylation). Black lines indicate direct regulatory interactions, and gray arrows denote indirect regulation. Regulatory interactions have been demonstrated experimentally in (, , , , ).
